Complex: GluR6a-GluR6b-KA2 complex
Species: Mus musculus
Database: CORUM
Description: The splice variants GluR6a and GluR6b which differ in their C-terminal domains can assemble in vivo within the same KAR complex, together with KA2.
Functions: cation transmembrane transporter activity; cation transport; ion channel activity; synaptic transmission; plasma membrane
Purification: coimmunoprecipitation
Reference: PMID 16102538

Subunits (2):
- Grik5 (glutamate receptor, ionotropic, kainate 5 (gamma 2)): Glutamate receptor ionotropic, kainate 5
- Grik2 (glutamate receptor, ionotropic, kainate 2 (beta 2)): Glutamate receptor ionotropic, kainate 2
